Text mining of the figure suggests these Homo sapiens genes: RAP1A, KLHL27, FDPS
Text mining of the figure suggests these Mus musculus genes: Rap1a, Ipp, Fdps, ras

Caption: Key enzymes are outlined in black boxes and key inhibitors are in red.
Paper: In vivo evaluation of combination therapy targeting the isoprenoid biosynthetic pathway. Staci L. Haney, et al. Pharmacol Res. ;167:105528-105528. PMC8085163, F1
Pathway figure: Isoprenoid biosynthetic pathway
